UMP biosynthesis via de novo pathway in Acinetobacter baylyi (strain ATCC 33305 / BD413 / ADP1)

Class: Pyrimidine metabolism

Sub-pathway: (S)-dihydroorotate from bicarbonate
Step 1 of 3: Carbamoyl phosphate synthase small chain, gene carA (ACIAD2860), UniProt Q6F8M7, EC 6.3.5.5
  hydrogencarbonate + L-glutamine + 2 ATP + H2O = carbamoyl phosphate + L-glutamate + 2 ADP + phosphate + 2 H(+) [RHEA:18633]
  L-glutamine + H2O = L-glutamate + NH4(+) [RHEA:15889]
  Evidence for the pathway: by sequence model
Step 2 of 3: Aspartate carbamoyltransferase catalytic subunit, gene pyrB (ACIAD1270), UniProt Q6FCR5, EC 2.1.3.2
  carbamoyl phosphate + L-aspartate = N-carbamoyl-L-aspartate + phosphate + H(+) [RHEA:20013]
  Function: Catalyzes the condensation of carbamoyl phosphate and aspartate to form carbamoyl aspartate and inorganic phosphate, the committed step in the de novo pyrimidine nucleotide biosynthesis pathway.
  Evidence for the pathway: by sequence model
Step 3 of 3: Dihydroorotase, gene pyrC (ACIAD1150), UniProt Q6FD29, EC 3.5.2.3
  (S)-dihydroorotate + H2O = N-carbamoyl-L-aspartate + H(+) [RHEA:24296]
  Cofactors: Zn(2+)
  Evidence for the pathway: by sequence model

Sub-pathway: orotate from (S)-dihydroorotate (quinone route)
Step 1 of 1: Dihydroorotate dehydrogenase (quinone), gene pyrD (ACIAD1321), UniProt Q6FCL9, EC 1.3.5.2
  (S)-dihydroorotate + a quinone = orotate + a quinol [RHEA:30187]
  Cofactors: FMN
  Location: Cell membrane; Peripheral membrane protein
  Evidence for the pathway: by sequence model

Sub-pathway: UMP from orotate
Step 1 of 2: Orotate phosphoribosyltransferase, gene pyrE (ACIAD3525), UniProt Q6F6Z6, EC 2.4.2.10
  orotidine 5'-phosphate + diphosphate = orotate + 5-phospho-alpha-D-ribose 1-diphosphate [RHEA:10380]
  Cofactors: Mg(2+)
  Evidence for the pathway: by sequence model
Step 2 of 2: Orotidine 5'-phosphate decarboxylase, gene pyrF (ACIAD2341), UniProt Q6F9Z3, EC 4.1.1.23
  orotidine 5'-phosphate + H(+) = UMP + CO2 [RHEA:11596]
  Evidence for the pathway: by sequence model
